Ortholog: synaptopodin-2
KEGG ortholog K24066
Symbol: SYNPO2

## Pathways
- Cytoskeleton in muscle cells (map04820)

## Functional classification
- KEGG Orthology (KO) > Brite Hierarchies > Protein families: signaling and cellular processes > Domain-containing proteins not elsewhere classified
- Domain-containing proteins not elsewhere classified > PDZ domain-containing proteins > Other PDZ domain-containing proteins

## Genes in model organisms
- Homo sapiens (human): SYNPO2
- Mus musculus (house mouse): Synpo2
- Rattus norvegicus (rat): Synpo2
- Danio rerio (zebrafish): synpo2a

## Cross-references
- GO: 0071889 0051371 0031005

## References
- De Ganck A et al. Multiple isoforms of the tumor suppressor myopodin are simultaneously transcribed in cancer cells. Biochem Biophys Res Commun 370:269-73 (2008) doi:10.1016/j.bbrc.2008.03.086
